Relations of Homo sapiens ZBTB45 in Comparative Toxicogenomics Database, through Pathway Commons

ZBTB45 is affected by 17beta-estradiol [PMID 20823114]; Arsenic [PMID 25304211]; atrazine [PMID 22378314]; benzo[a]pyrene [PMID 27901495]; bucladesine [PMID 20823114]; cisplatin [PMID 27594783]; clothianidin [PMID 31626844]; copper(II) sulfate [PMID 19549813]; dicrotophos [PMID 28302478]; doxorubicin [PMID 29803840]; hydrogen peroxide [PMID 18951874]; medroxyprogesterone acetate [PMID 20823114]; theophylline [PMID 18951874].